CIT: innate immunity interactions
Curated in InnateDB. Organism: Homo sapiens.

- EZH2 interacts with CIT (physical association). anti bait coimmunoprecipitation, epithelial cell, prostate gland, PMID 24457600; affinity chromatography technology, PMID 24457600